# Isoswertisin 2''-rhamnoside
KEGG compound C12629
Also called: 7-O-Methylvitexin 2''-O-beta-L-rhamnoside; 2''-O-Rhamnosylisoswertisin

Properties
  Formula: C28H32O14
  Exact mass: 592.1792
  Mol weight: 592.54

Reactions
  Vitexin 2''-O-beta-L-rhamnoside + S-Adenosyl-L-methionine <=> Isoswertisin 2''-rhamnoside + S-Adenosyl-L-homocysteine (R06824, EC 2.1.1.153)

Pathways
  Flavone and flavonol biosynthesis (map00944)

Classification
  Lipids > PK  Polyketides > PK12 Flavonoids > PK1211 Flavones and Flavonols
  Phytochemical compounds > Flavonoids > Flavonoids > Flavones
  Glycosides > C-glycosides

Cross-references
  CAS: 64821-00-7
  PubChem: 583019
  LIPIDMAPS: LMPK12110990
  KNApSAcK: C00006278
  NIKKAJI: J2.398.940I
